Organism: Chlorobaculum parvum (strain DSM 263 / NCIMB 8327) (Chlorobium vibrioforme subsp. thiosulfatophilum)

Sub-pathway: 1,4-dihydroxy-2-naphthoate from chorismate
Step 2 of 7: 2-succinyl-5-enolpyruvyl-6-hydroxy-3-cyclohexene-1-carboxylate synthase, gene menD (Cpar_0364), UniProt B3QL00, EC 2.2.1.9
  isochorismate + 2-oxoglutarate + H(+) = 5-enolpyruvoyl-6-hydroxy-2-succinyl-cyclohex-3-ene-1-carboxylate + CO2 [RHEA:25593]
  Cofactors: Mg(2+), Mn(2+), thiamine diphosphate
  Evidence for the pathway: by sequence model

Pathway: 1,4-dihydroxy-2-naphthoate biosynthesis (quinol/quinone metabolism) in Chlorobaculum parvum (strain DSM 263 / NCIMB 8327) (Chlorobium vibrioforme subsp. thiosulfatophilum).
